Organism: Escherichia coli str. K-12 substr. MG1655
Source: Abasy Atlas

Activated targets (8):
- metQ (b0197), L-methionine / D-methionine ABC transporter - periplasmic binding protein: strong evidence
- cysH (b2762), CysH: strong evidence
- metB (b3939), MetB: strong evidence
- cydA (b0733), cytochrome bd-I terminal oxidase subunit I: strong evidence
- cydB (b0734), cytochrome bd-I terminal oxidase subunit II: strong evidence
- metI (b0198), L-methionine / D-methionine ABC transporter - membrane subunit: strong evidence
- metN (b0199), L-methionine / D-methionine ABC transporter - ATP binding subunit: strong evidence
- metL (b3940), MetL: strong evidence

Repressed targets (5):
- fecD (b4288), ferric dicitrate ABC transporter - membrane subunit: strong evidence
- fecE (b4287), ferric dicitrate ABC transporter - ATP binding subunit: strong evidence
- fecB (b4290), ferric dicitrate ABC transporter - periplasmic binding protein: strong evidence
- fecC (b4289), ferric dicitrate ABC transporter - membrane subunit: strong evidence
- fecA (b4291), ferric citrate outer membrane porin FecA: strong evidence

Regulon: hypT regulon
Regulator gene: b4327, DNA-binding transcriptional dual regulator HypT
